MNXR124057: diffusion of lactic acid

Reaction: lactate (MNXM733758) [side 1] = lactate (MNXM733758) [side 2]
Mass and charge balanced. Transport between compartments.
Compounds:
- lactate (MNXM733758; chebi:24996), C3H5O3, charge -1, SMILES CC(O)C(=O)[O-]

The same reaction in each source database:
- MetaCyc TRANS-RXN-490: lactic acid [inside] <=> lactic acid [outside]
- MetaCyc TRANS-RXN0-568 (diffusion of lactic acid): lactic acid [inside] <=> lactic acid [outside]
- ModelSEED rxn43437: Lactate [inside] = Lactate [outside]
